iECs_1301: Glutamate Metabolism
Organism: Escherichia coli O157:H7 str. Sakai
5 reactions and 8 genes.

reaction | equation | compartment | EC | gene rule | PMID
Glutaminase | L-Glutamine + H2O => L-Glutamate + Ammonium | periplasm | 6.3.5.2, 4.3.3.6, 6.3.5.5, 1.4.7.1, 6.3.5.4, 3.5.1.2, 6.3.4.2, 1.4.1.13, 3.5.1.38 | ECs3833 | -
Glutamine synthetase | ATP + L-Glutamate + Ammonium => ADP + L-Glutamine + H+ + Phosphate | cytosol | 6.3.1.2 | ECs4792 or ECs1874 | -
Glutaminase | L-Glutamine + H2O => L-Glutamate + Ammonium | cytosol | 6.3.5.2, 4.3.3.6, 6.3.5.5, 1.4.7.1, 6.3.5.4, 3.5.1.2, 6.3.4.2, 1.4.1.13, 3.5.1.38 | ECs2521 or ECs0538 or ECs2131 | -
Glutamate Decarboxylase | L-Glutamate + H+ => 4-Aminobutanoate + CO2 | cytosol | 4.1.1.15 | ECs2098 | -
Glutamate dehydrogenase (NADP) | L-Glutamate + H2O + Nicotinamide adenine dinucleotide phosphate <=> 2-Oxoglutarate + H+ + Nicotinamide adenine dinucleotide phosphate - reduced + Ammonium | cytosol | 1.4.1.13, 1.4.1.3, 1.4.1.4 | ECs2467 | -